Organism: Neisseria elongata

Sub-pathway: L-arginine from L-ornithine and carbamoyl phosphate
Step 1 of 3: Ornithine carbamoyltransferase, gene argF, UniProt Q9R3D1, EC 2.1.3.3
  carbamoyl phosphate + L-ornithine = L-citrulline + phosphate + H(+) [RHEA:19513]
  Location: Cytoplasm
  Function: Reversibly catalyzes the transfer of the carbamoyl group from carbamoyl phosphate (CP) to the N(epsilon) atom of ornithine (ORN) to produce L-citrulline.

Pathway: L-arginine biosynthesis (amino-acid biosynthesis) in Neisseria elongata.
